Pathway: pyridoxal 5'-phosphate biosynthesis
Organism: Halobacterium salinarum (strain ATCC 29341 / DSM 671 / R1)

Class: Cofactor biosynthesis

Member: Pyridoxal 5'-phosphate synthase subunit PdxS, gene pdxS (OE_3524F), UniProt B0R6D5, EC 4.3.3.6
  aldehydo-D-ribose 5-phosphate + D-glyceraldehyde 3-phosphate + L-glutamine = pyridoxal 5'-phosphate + L-glutamate + phosphate + 3 H2O + H(+) [RHEA:31507]
  Function: Catalyzes the formation of pyridoxal 5'-phosphate from ribose 5-phosphate (RBP), glyceraldehyde 3-phosphate (G3P) and ammonia. The ammonia is provided by the PdxT subunit. Can also use ribulose 5-phosphate and dihydroxyacetone phosphate as substrates, resulting from enzyme-catalyzed isomerization of RBP and G3P, respectively.
  Evidence for the pathway: by sequence model
Member: Pyridoxal 5'-phosphate synthase subunit PdxT, gene pdxT (OE_4644R), UniProt B0R879, EC 4.3.3.6, 3.5.1.2
  aldehydo-D-ribose 5-phosphate + D-glyceraldehyde 3-phosphate + L-glutamine = pyridoxal 5'-phosphate + L-glutamate + phosphate + 3 H2O + H(+) [RHEA:31507]
  L-glutamine + H2O = L-glutamate + NH4(+) [RHEA:15889]
  Function: Catalyzes the hydrolysis of glutamine to glutamate and ammonia as part of the biosynthesis of pyridoxal 5'-phosphate. The resulting ammonia molecule is channeled to the active site of PdxS.
  Evidence for the pathway: by sequence model
